Curated chemical-gene interactions, Comparative Toxicogenomics Database
Organism: Bos taurus

Effects on cell and tissue processes:
- CAT protein inhibits the reaction [[Hydrogen Peroxide results in increased positive regulation of tryptophan metabolic process] which results in increased chemical synthesis of the compound] (PMID 26686552)

Compound: indole-3-acetaldehyde (MeSH C001655)
